1-(2-methoxyphenyl)-4-(4-(2-phthalimido)butyl)piperazine
Rattus norvegicus, Comparative Toxicogenomics Database, MeSH C058895

Interactions in context:
- [1-(2-methoxyphenyl)-4-(4-(2-phthalimido)butyl)piperazine binds to and results in decreased activity of HTR1A protein] which results in decreased susceptibility to Serotonin (PMID 16528294)

Effects on cell and tissue processes:
- 1-(2-methoxyphenyl)-4-(4-(2-phthalimido)butyl)piperazine inhibits the reaction [ziprasidone inhibits the reaction [Rotenone results in increased negative regulation of cellular metabolic process]], in PC12 Cells (PMID 32937854)
